Reaction: H2O + p-cyclin_cdc2-p <-> Phosphate + p-cyclin_cdc2 (SABIO-RK)

Opisthokonta: phosphoprotein phosphatase (EC 3.1.3.16), cdc2 (P04551). Source: Modeling the cell division cycle: cdc2 and cyclin interactions (PMID 1831270).
  H2O + p-cyclin_cdc2-p => p-cyclin_cdc2 + Phosphate; activated by total_cdc2